Caption: Thrombosis and bleeding pathways in patients with ventricular assist device. Under physiologic shear stress, vWF undergoes a conformational elongation from a globular state to an extended chain conformation with exposure of binding sites for the platelet glycoprotein complex GpIb/IX/V and various subendothelial constituents. This interaction causes platelet activation, secretion of ADP, activation of the GpIIb-IIIa receptor and platelet aggregation (central box and box on the top left). However, the same conformation elongation exposes the disulfide bonds of vWF multimers and allows the inactivation process by the vWF protease ADAMTS-13 (box on the top right). Placement of VADs may amplify these processes, increasing shear stress and promoting activated contact proteins release. Therefore, the increased activation of vWF may explain the dual pathway activation: increased thrombosis by platelets activation and contact proteins system (pathway on the left) and bleeding diathesis throughout ADAMTS-13 activation and acquired vWF disease (pathway on the right).
Paper: Antithrombotic therapy in ventricular assist device (VAD) management: From ancient beliefs to updated evidence. A narrative review. Nuccia Morici, et al. Int J Cardiol Heart Vasc. 2018 Sep;20:20-26. PMC6141382, F1
Pathway figure: Thrombosis and bleeding pathways in patients with ventricular assist device
